Inhibition of Scavenger Receptor Class B Type 1 (SR-B1) Expression and Activity as a Potential Novel Target to Disrupt Cholesterol Availability in Castration-Resistant Prostate Cancer
Inhibition of Scavenger Receptor Class B Type 1 (SR-B1) Expression and Activity as a Potential Novel Target to Disrupt Cholesterol Availability in Castration-Resistant Prostate Cancer. Mitali Pandey, et al. Pharmaceutics. 2021 Sep;13(9):1509. PMC8467449, F3

Cholesterol–intracellular and intratumoral metabolism. Cellular uptake of cholesterol is mediated by endocytosis of low density lipoproteins (LDL) via the LDL receptors (LDLRs), and partially trough HDL receptors (HDLRs), ore commonly known as scavenger receptor, Class B1 (SR-B1). LDLR levels in cells is tightly regulated by proprotein convertase subtilisin/kexin type 9 (PCSK9) and inducible degrader of LDLRs (IDOL). In endothelial cells, HDL is a chemotactic factor and signaling is mediated SR-B1 which is associated with (PDZ Domain Containing 1 (PDZK1) and sphingosine phosphate (S1P) receptor 1 (S1PR1) a scaffolding protein, leading to phosphorylation of AKT1 (p-AKT1) which phosphorylates and activates nitric oxide synthase to produce nitric oxide (NO). Cholesterol can also be produced de novo in cells via the mevalonate pathway. Reduction of 3-hydroxy-3-methyl-glutaryl-CoA (HMG-CoA) to mevalonate is controlled by 3-hydroxy-3-methyl-glutaryl-coenzyme A reductase (HMGCR), the enzyme targeted by statin drugs. Cholesterol efflux is facilitated by ATP Binding Cassette Subfamily A Member 1 (ABCA1) transporter. Once in the cell, cholesterol is involved in multiple functions including cell proliferation and androgen synthesis. Excess intracellular cholesterol can get esterified to cholesterol esters by sterol O-acyltransferase 1 (SOAT1) and stored as lipid droplets. Broken and continuous arrows indicate regulation and metabolic steps respectively. Figure produced using Servier medical art [].

Text mining of the figure suggests these Homo sapiens genes: PDZK1, PCSK9, LDLR, SREBF2, HMGCR, SOAT1, ABCA1, CYP17A1
Text mining of the figure suggests these Mus musculus genes: Pdzk1, Pcsk9, Ldlr, Srebf2, Hmgcr, Hc, Soat1, Abca1, Cyp17a1
